HGSNAT (Homo sapiens): relations recorded in Comparative Toxicogenomics Database
Gene-to-gene relations here were derived automatically, often by joining two papers through a shared chemical. They need not mean that one gene acts on the other.

HGSNAT has its expression controlled by NOG [PMID 27188386].
HGSNAT has its state changed by ABCB1 [PMID 25728017, 28903495]; ALAD [PMID 16341691, 19515364, 20510440, 28903495, 30025905, 30081045]; ALDH2 [PMID 28212632, 28903495]; BACH1 [PMID 28903495, 36096218]; GCLM [PMID 25728017, 28903495]; GSTT1 [PMID 25728017, 28903495]; HECTD4 [PMID 28212632, 28903495]; MT2A [PMID 22005883, 28903495]; MYL2 [PMID 28212632, 28903495]; SLC11A2 [PMID 25483413, 28903495]; SLC4A7 [PMID 17687451, 28903495]; STIM1 [PMID 24953315, 28903495]; TRPC1 [PMID 24953315, 28903495]; VDR [PMID 19515364, 20692022, 23433214, 28903495].
HGSNAT is affected by (-)-epigallocatechin 3-gallate [PMID 22079256]; 14-Deoxy-11,12-didehydroandrographolide [PMID 22101062]; 2-palmitoylglycerol [PMID 37199045]; CGP 52608 [PMID 28238834]; FR900359 [PMID 37730182]; acrylamide [PMID 32763439]; aflatoxin B1 [PMID 21641981, 27153756]; all-trans-retinoic acid [PMID 23724009, 33167477]; aristolochic acid A [PMID 33212167]; bisphenol A [PMID 29275510]; butanal [PMID 26079696]; cadmium atom [PMID 35301059]; carbamazepine [PMID 25979313]; cisplatin [PMID 27392435]; cobalt dichloride [PMID 19320972]; copper(II) sulfate [PMID 19549813]; cyclosporin A [PMID 25562108]; dorsomorphin [PMID 27188386]; entinostat [PMID 26272509, 27188386]; folic acid [PMID 21867686]; formaldehyde [PMID 23649840]; lead(0) [PMID 28903495]; menadione [PMID 20044591]; mercury dibromide [PMID 26272509, 27188386]; methylmercury chloride [PMID 28001369].
HGSNAT is affected by paracetamol [PMID 21420995, 22230336, 26690555]; pentanal [PMID 26079696]; potassium chromate [PMID 22079256]; silicon dioxide [PMID 25895662]; valproic acid [PMID 25979313, 26272509, 27188386, 28001369]; vorinostat [PMID 27188386].
HGSNAT is in a complex with RORA.